Organism: Caenorhabditis elegans

Components:
1. cdk-5 (Cyclin-dependent-like kinase 5, UniProt G5ECH7)
2. cdka-1 (Cyclin-dependent kinase 5 activator 1, UniProt Q22695)

EC: 2.7.11.1
Evidence: biological system reconstruction evidence based on inference from background scientific knowledge used in manual assertion (ECO:0005547); intact:EBI-2420671
References: PMID 22699897, PMID 20510931

Complex: Cyclin-dependent protein kinase 5 holoenzyme complex
Complex Portal accession: CPX-4322
Also called: cdk-5-cdka-1 complex; CDK5-p35 complex; cyclin-dependent kinase 5 complex; Cyclin-dependent kinase 5/CDK5 activator 1

A proline-directed serine/threonine kinase complex that functions in neuronal activities unrelated to cell-cycle progression. Regulates the axonal transport of synaptic vesicle precursors by inhibiting dynein-mediated retrograde transport In DA motor neurons. Regulates the trafficking of dense-core vesicles in DA and DB motor neurons by promoting anterograde trafficking to the axon and preventing dynein-dependent trafficking to the dendrite

Gene Ontology: anterograde neuronal dense core vesicle transport (GO:1990048); cyclin-dependent protein serine/threonine kinase activity (GO:0004693); regulation of synaptic vesicle transport (GO:1902803); retrograde synaptic vesicle transport (GO:0048491); protein kinase 5 complex (GO:0016533); protein serine/threonine kinase activity (GO:0004674)